Candidate Homo sapiens genes, from OCR of the figure and alias matching: VEGFA, VEGFB, VEGFC, VEGFD, PGF, KDR, FLT1, FLT4, PIK3CA, PIK3CB, PIK3CD, PIK3CG, PIK3R3, PIK3R4, PIK3R5, PIK3R6, PIK3R1, PIK3R2, KRAS, HRAS, NRAS, PTEN, AKT1, AKT2, AKT3, MTG1, ZHX2, ARAF, BRAF, RAF1, MTOR, RPTOR, MDM2, GSK3B, MAP2K7, MAP2K1, MAP2K2, BAD, TP53, TP63, TP73, EPHB2, MAPK1, MAPK3

Caption: The binding of VEGF to its receptor initiates activation of both the PI3K-Akt and RAF-MEK-ERK pathways (1). Each pathway has its own distinct downstream effects. However, they also converge on at least two important downstream targets, mTORC1 (2) and BAD (3), which plays a key role in apoptosis. Furthermore, Ras binds directly to PI3K and each influences activation of the other pathway(4). mTORC1 inhibition leads to activation of both PI3K and ERK signalling by abrogating feedback inhibition (5). Potential points of therapeutic inhibition are highlighted. Components in the signalling pathway that are mutated in cancers are shown in pink.
Paper: Targeting Multiple Kinase Pathways. A Change In Paradigm. Clin Cancer Res. 2010 Apr 1;16(7):1973-1978. PMC2875112, F1a
Pathway figure: Targeting Multiple Kinase Pathways. A Change In Paradigm
